Pyridoxine 5'-phosphate biosynthesis in Thermodesulfovibrio yellowstonii (strain ATCC 51303 / DSM 11347 / YP87)

Class: Cofactor biosynthesis

Sub-pathway: pyridoxine 5'-phosphate from D-erythrose 4-phosphate
Step 5 of 5: Pyridoxine 5'-phosphate synthase, gene pdxJ (THEYE_A1671), UniProt B5YGR4, EC 2.6.99.2
  3-amino-2-oxopropyl phosphate + 1-deoxy-D-xylulose 5-phosphate = pyridoxine 5'-phosphate + phosphate + 2 H2O + H(+) [RHEA:15265]
  Location: Cytoplasm
  Function: Catalyzes the complicated ring closure reaction between the two acyclic compounds 1-deoxy-D-xylulose-5-phosphate (DXP) and 3-amino-2-oxopropyl phosphate (1-amino-acetone-3-phosphate or AAP) to form pyridoxine 5'-phosphate (PNP) and inorganic phosphate.
  Evidence for the pathway: by sequence model
